BRD4 (bromodomain containing 4)
Homo sapiens, CollecTRI2

Regulator class: transcription cofactor
Content: signed links from curated resources and from text mining of abstracts (ExTRI2); counts in brackets are statements of an increase or a decrease

Activated targets (239):
- TP63: ExTRI2 (2 up, 0 down); PMID 27980063, 34172737, 32366905
- BLK: ExTRI2; PMID 36287107
- SIPA1: ExTRI2; PMID 15456879
- CDKN2B (cyclin dependent kinase inhibitor 2B): ExTRI2; PMID 23154982
- KLF4: ExTRI2; PMID 35831279
- IL18 (interleukin 18): ExTRI2; PMID 26093279
- TIMP1: ExTRI2; PMID 37597774
- NUP210: ExTRI2 (2 up, 0 down); PMID 35159127
- IRF7: ExTRI2 (3 up, 0 down); PMID 28077651
- ACACB: ExTRI2; PMID 32650006
- CASP1: ExTRI2; PMID 35154163
- FOSL1: ExTRI2 (2 up, 1 down); PMID 30308485, 34172737, 28669341, 23129625, 28194432, 25944566, 24807963
- CDCP1: ExTRI2 (4 up, 0 down); PMID 35513563
- CASP3: ExTRI2 (2 up, 1 down); PMID 28391274, 29878401, 37597774
- WNT5A: ExTRI2 (3 up, 0 down); PMID 24525235
- RBPJ: ExTRI2; PMID 29180399
- ADGRE1: ExTRI2; PMID 32868081
- PIK3CA: ExTRI2; PMID 35514200
- PDGFRA (platelet derived growth factor receptor alpha): ExTRI2; PMID 33768129
- SLC2A1: ExTRI2 (3 up, 0 down); PMID 37820788, 34512660
- COL3A1: ExTRI2; PMID 36648754
- MYCN: ExTRI2 (4 up, 2 down); PMID 29581547, 34693628, 36438198, 34258104, 25535366, 31346162, 26631615, 23430699
- COL4A3: ExTRI2; PMID 36613933
- BCL2: ExTRI2, IntAct (13 up, 1 down); PMID 23791182, 29050985, 24584072, 30308485, 28391274, 29596834, 30824188, 32371868 and 14 more
- MSI1: ExTRI2; PMID 36357906
- WNT4: ExTRI2; PMID 37980502
- SUV39H1: ExTRI2; PMID 30053221
- MMP9: ExTRI2 (7 up, 0 down); PMID 27477287, 26622824, 33215396, 29448097, 34421353, 29783800
- RCC2: ExTRI2 (2 up, 0 down); PMID 34750516
- CXCL10: ExTRI2 (2 up, 0 down); PMID 25467295, 34949827
- CDKN3: ExTRI2; PMID 23154982
- GNE: ExTRI2; PMID 34168981
- ERG: ExTRI2 (2 up, 0 down); PMID 29346775, 24759320, 29758518
- RUNX2: ExTRI2 (3 up, 1 down); PMID 38063851, 25307878, 28981843, 32575577, 24646477
- TERT (telomerase reverse transcriptase): ExTRI2 (3 up, 1 down); PMID 33310889, 31900258
- PTGS2: ExTRI2; PMID 27520485, 29448097
- LPL: ExTRI2 (4 up, 0 down); PMID 31233750, 32650006
- SLC2A4: ExTRI2; PMID 32650006
- IL17A: ExTRI2; PMID 24101376, 26093279
- DGAT2: ExTRI2; PMID 32650006
- CCL2: ExTRI2 (8 up, 0 down); PMID 31819043, 33159815, 37280393, 29748248, 29448097, 34949827, 27436852
- PRDM14: ExTRI2; PMID 25263550
- SNAI1: ExTRI2 (4 up, 2 down); PMID 31114028, 32923445, 35002741, 36120591, 32690869, 31908099
- SOCS3: ExTRI2; PMID 24657799
- RAD51: ExTRI2 (4 up, 0 down); PMID 35017665, 31126889, 29567272, 30259975
- GADD45G (growth arrest and DNA damage inducible gamma): ExTRI2; PMID 38130463
- FABP4 (fatty acid binding protein 4): ExTRI2 (2 up, 0 down); PMID 32650006, 38100998
- PDGFRB: ExTRI2; PMID 33768129
- LIN28B: ExTRI2 (2 up, 0 down); PMID 26733615
- RBBP4: ExTRI2; PMID 36357906
- ROR1: ExTRI2; PMID 37096681
- CLCF1 (cardiotrophin like cytokine factor 1): ExTRI2 (3 up, 0 down); PMID 35571403
- IL9: ExTRI2; PMID 29339447
- CAV2: ExTRI2; PMID 32099528
- RGPD2: ExTRI2; PMID 35159127
- HK2: ExTRI2 (3 up, 0 down); PMID 33517164, 37820788
- HOTAIR: ExTRI2 (4 up, 0 down); PMID 28846832, 37880710, 26111795
- MMP13: ExTRI2 (5 up, 0 down); PMID 31331201, 34700039, 29878401
- E2F2: ExTRI2; PMID 27081696, 31346162
- MYC: ExTRI2 (83 up, 16 down); PMID 28681984, 29050985, 26573731, 27159561, 34353856, 29133261, 34926269, 26707881 and 116 more
- NPPB: ExTRI2 (2 up, 0 down); PMID 29352508
- CCN2: ExTRI2; PMID 31707348
- EWSR1: ExTRI2; PMID 27006472, 29898995
- NRG1: ExTRI2; PMID 30036377, 34758842
- PRRX2: ExTRI2 (3 up, 0 down); PMID 37802656
- GDF3: ExTRI2 (3 up, 0 down); PMID 33830083
- JOSD1: ExTRI2; PMID 34261480
- MFF: ExTRI2; PMID 31130467
- CCBE1: ExTRI2; PMID 36781122
- TOP1: ExTRI2; PMID 27058666
- MDK: ExTRI2 (3 up, 0 down); PMID 36364277
- GLI1: ExTRI2 (5 up, 1 down); PMID 32999044, 25355313, 34333666, 33958721, 32913560, 31292434, 24973920, 31114028 and 3 more
- SP7: ExTRI2; PMID 34700039
- LEUTX: ExTRI2; PMID 34041805
- BDNF (brain derived neurotrophic factor): ExTRI2 (8 up, 1 down); PMID 30504275, 26558777, 31364211
- SLC2A5 (solute carrier family 2 member 5): ExTRI2 (3 up, 0 down); PMID 28955901
- NANOG: ExTRI2 (3 up, 0 down); PMID 25146928, 25393219, 26847871, 36539402
- ZEB1: ExTRI2 (3 up, 0 down); PMID 31075399, 31142662, 31837602
- TCF7L2: ExTRI2; PMID 37879498
- TGFB2: ExTRI2; PMID 31217334
- SLC3A2: ExTRI2; PMID 30988278
- MAPK1: ExTRI2; PMID 37880710
- PAX5: ExTRI2; PMID 31882553, 36287107
- GRHL3: ExTRI2 (2 up, 0 down); PMID 27980063
- CEBPB: ExTRI2; PMID 29545928
- AURKA: ExTRI2; PMID 32885168
- MMP1: ExTRI2; PMID 25467295
- EP300: ExTRI2; PMID 37597774, 38106051
- MMP2: ExTRI2 (5 up, 0 down); PMID 32499570, 26622824, 33215396, 33504439, 29783800
- CCND1: ExTRI2, GOA (8 up, 2 down); PMID 29050985, 29133261, 30308485, 32163373, 35831279, 29596834, 34519605, 30272279 and 5 more
- SIRPA: ExTRI2; PMID 33504439
- MYB: ExTRI2; PMID 31882553, 38086946
- IRF1: ExTRI2 (2 up, 0 down); PMID 28077651
- LEF1: ExTRI2; PMID 38086946
- GREM1: ExTRI2 (2 up, 0 down); PMID 37496731, 35215234
- DTX2: ExTRI2 (2 up, 0 down); PMID 35434025
- TOPBP1: ExTRI2; PMID 32796829
- PLK1: ExTRI2; PMID 36907496, 31042405, 37272763
- IL13: ExTRI2 (2 up, 0 down); PMID 36719036
- CFLAR: ExTRI2; PMID 26415225
- BIRC2: ExTRI2; PMID 34782346
- NPEPPS: ExTRI2; PMID 27707886, 29758518
- IL34: ExTRI2; PMID 33072227, 35132816
- ERN1: ExTRI2; PMID 37435059
- SYK: ExTRI2; PMID 36357906
- TP53BP1 (tumor protein p53 binding protein 1): ExTRI2; PMID 35017665
- FN1: ExTRI2 (2 up, 0 down); PMID 28063381, 27732564
- SETDB1: ExTRI2; PMID 30053221
- KEAP1: ExTRI2 (4 up, 2 down); PMID 29545928, 35453346, 33094643, 31003769, 31325480, 24763052
- RELA: ExTRI2; PMID 36641892, 34765643, 29352508
- NUP62: ExTRI2; PMID 28076398
- SELE: ExTRI2; PMID 36364277
- GDF15: ExTRI2; PMID 36720918, 33850096
- PHF19: ExTRI2; PMID 29898995
- NR5A2: ExTRI2 (3 up, 0 down); PMID 33850096
- INSR: ExTRI2; PMID 26058079
- RET: ExTRI2; PMID 36124682
- TGFB1: ExTRI2; PMID 31707348
- IL7R: ExTRI2, IntAct; PMID 23791182, 22904298
- LRPAP1 (LDL receptor related protein associated protein 1): ExTRI2; PMID 15456879
- FOSB: ExTRI2; PMID 26727473
- NDUFAF5: ExTRI2; PMID 34579723
- FOXO4: ExTRI2 (2 up, 0 down); PMID 31004990
- IL6R: ExTRI2; PMID 30206163
- KRAS: ExTRI2; PMID 29568956
- FASN: ExTRI2; PMID 32650006
- TLR4: ExTRI2 (2 up, 0 down); PMID 30664982, 36247184
- CP: ExTRI2; PMID 22046134
- COL2A1 (collagen type II alpha 1 chain): ExTRI2; PMID 34700039
- NOTCH3: ExTRI2 (2 up, 0 down); PMID 30420565, 34758842
- GPX4: ExTRI2 (2 up, 0 down); PMID 30988278, 36873167
- LINC00945: ExTRI2; PMID 37004060
- ZC3H12A: ExTRI2; PMID 29777912
- MYCL: ExTRI2; PMID 36965420
- BRCA1: ExTRI2 (3 up, 0 down); PMID 35017665, 29567272, 30259975
- HAS3: ExTRI2; PMID 37476195
- HMGA2: ExTRI2; PMID 24807963
- RIPK1: ExTRI2; PMID 32106368
- CEBPD: ExTRI2; PMID 33768129
- ACTG2: ExTRI2; PMID 28063381
- IL5: ExTRI2 (2 up, 0 down); PMID 36719036
- NFATC1: ExTRI2; PMID 24799421, 24646477, 35918330
- CXCL8: ExTRI2 (11 up, 0 down); PMID 24759736, 30652495, 26044852, 29748248, 29649811, 25713319, 25697361, 27240956 and 2 more
- KIT (KIT proto-oncogene, receptor tyrosine kinase): ExTRI2 (2 up, 0 down); PMID 31957165
- HIF1A: ExTRI2; PMID 37685868, 32286255
- BIRC5: ExTRI2; PMID 28724615
- CCL20: ExTRI2; PMID 37280393
- RUNX1 (RUNX family transcription factor 1): ExTRI2; PMID 31023702
- GSDMD: ExTRI2; PMID 35154163
- ADIPOQ: ExTRI2 (5 up, 0 down); PMID 28931940, 32650006
- IKZF3: ExTRI2; PMID 31882553, 36287107
- HOXB13: ExTRI2 (2 up, 0 down); PMID 30242092, 32885168
- IRF4: ExTRI2; PMID 38085608
- BIRC3: ExTRI2 (5 up, 0 down); PMID 32820150, 34782346
- ALX1: ExTRI2; PMID 36690674
- CXCL1: ExTRI2; PMID 29748248
- LIFR: ExTRI2; PMID 27622335
- TRIM63: ExTRI2; PMID 27379869, 28077651
- MECOM: ExTRI2; PMID 38086946
- NAPRT: ExTRI2; PMID 35399501
- AKT1: ExTRI2 (4 up, 1 down); PMID 34524258, 30554080, 28766687, 36871542, 31559706
- AURKB: ExTRI2 (3 up, 1 down); PMID 19596781, 27159561, 32885168, 37467597
- IL4: ExTRI2 (2 up, 0 down); PMID 36719036
- NCR3LG1: ExTRI2 (5 up, 0 down); PMID 33796404
- PC: ExTRI2; PMID 32650006
- CDK9: ExTRI2 (2 up, 0 down); PMID 37295357
- EZH2: ExTRI2 (2 up, 1 down); PMID 32110043, 30106235, 33915488, 35169042
- AGT: ExTRI2; PMID 36247184
- NLRC4: ExTRI2; PMID 33535228
- TYRP1 (tyrosinase related protein 1): ExTRI2; PMID 32151278
- CDK6: ExTRI2; PMID 30518851
- IFNA1: ExTRI2 (2 up, 0 down); PMID 28077651, 34765643
- GRIA2: ExTRI2; PMID 31364211
- NOX4: ExTRI2 (8 up, 0 down); PMID 32544088, 28063381, 28182006, 31119153
- SOX6: ExTRI2; PMID 38130463
- ACSL1 (acyl-CoA synthetase long chain family member 1): ExTRI2; PMID 32650006, 36309482
- TWIST1: ExTRI2; PMID 31908099
- SLTM: ExTRI2; PMID 34172737, 36448366
- EGFR: ExTRI2; PMID 26058079
- SLC7A11: ExTRI2; PMID 30988278
- EIF4E: ExTRI2 (4 up, 0 down); PMID 29333921
- CD274: ExTRI2 (25 up, 0 down); PMID 32339606, 30185888, 27626654, 35083874, 38014458, 30824609, 34326687, 30266108 and 17 more
- CSF1: ExTRI2 (3 up, 0 down); PMID 37676642, 32286255
- HES1: ExTRI2; PMID 30420565
- TGFBR2: ExTRI2; PMID 31730895
- HMGB1: ExTRI2 (3 up, 0 down); PMID 28844955, 32596881
- SRGN: ExTRI2; PMID 19596240, 33164842
- TMPRSS2: ExTRI2; PMID 27707886, 29346775, 24759320
- MSTN: ExTRI2; PMID 23752591
- IDO1: ExTRI2; PMID 31324754
- POU5F1: ExTRI2; PMID 26847871, 25263550
- DCPS: GOA
- TNF: ExTRI2, IntAct (2 up, 0 down); PMID 19103749, 24799421, 26044852, 23936185, 29448097, 33915488
- RIGI: ExTRI2 (4 up, 0 down); PMID 28077651
- ADAMTS5 (ADAM metallopeptidase with thrombospondin type 1 motif 5): ExTRI2; PMID 29878401
- MTOR: ExTRI2; PMID 36871542
- SELL: ExTRI2; PMID 34512660
- NDUFA1: ExTRI2; PMID 34579723
- CIDEC: ExTRI2; PMID 32650006
- BIRC7: ExTRI2; PMID 32928920
- PNPLA2: ExTRI2; PMID 32650006
- IL10: ExTRI2; PMID 29187284
- AR: ExTRI2 (5 up, 1 down); PMID 37669164, 29133261, 37818065, 25535892, 35869742
- GPD1: ExTRI2; PMID 32650006
- IL1B: ExTRI2 (3 up, 0 down); PMID 29448097, 36711864, 33915488, 26093279, 31330113
- ALDH1A1: ExTRI2 (3 up, 1 down); PMID 27803105, 31534014, 30876979
- SUPT16H: ExTRI2 (2 up, 0 down); PMID 33907746, 35904816
- DGAT1: ExTRI2; PMID 32650006
- NTMT1: ExTRI2 (2 up, 0 down); PMID 37802656
- TCF4: ExTRI2; PMID 31217338, 30350260
- RAD51AP1: ExTRI2 (2 up, 0 down); PMID 33712705
- ALDH3A1: ExTRI2; PMID 34579723
- PINK1: ExTRI2 (2 up, 0 down); PMID 32941882, 35067796
- GJA1: ExTRI2; PMID 28076398
- SOX2: ExTRI2 (3 up, 0 down); PMID 24736545
- VEGFA: ExTRI2; PMID 30154425
- JAG1: ExTRI2; PMID 27651315, 31059052
- HDAC1: ExTRI2 (2 up, 0 down); PMID 34803511
- OSR1: ExTRI2 (2 up, 0 down); PMID 34944697
- BCL2A1: ExTRI2; PMID 35114569
- XRCC5: ExTRI2; PMID 31126889
- DUX4 (double homeobox 4): ExTRI2; PMID 28870238
- SNAI2: ExTRI2 (2 up, 0 down); PMID 34160902, 32690869, 30529267
- NRP1: ExTRI2 (2 up, 0 down); PMID 33128042
- PPARG: ExTRI2; PMID 29444854, 27110299
- PVT1: ExTRI2 (2 up, 0 down); PMID 32992461, 34564701, 34819668
- NOTCH1: ExTRI2 (2 up, 0 down); PMID 33135348, 29180399, 27651315
- PIM2: GOA
- PDCD1LG2 (programmed cell death 1 ligand 2): ExTRI2; PMID 10429155
- SI: ExTRI2; PMID 28955901
- ZBTB16: ExTRI2 (2 up, 0 down); PMID 37280207
- CCL5: ExTRI2 (2 up, 0 down); PMID 29208683, 27436852
- NOS2: ExTRI2 (7 up, 2 down); PMID 37820788, 29448097, 24248598, 32541671, 29440272, 36176467, 33630975
- IL6: ExTRI2 (13 up, 1 down); PMID 24759736, 36364277, 29748248, 25697361, 28473439, 36721187, 29448097, 27436852 and 5 more
- FGF19: ExTRI2; PMID 35100352
- ITGAL: ExTRI2; PMID 34512660
- ATG5: ExTRI2; PMID 34523489
- CXCL11: ExTRI2; PMID 25467295
- SERPINE1: ExTRI2; PMID 34160902

Repressed targets (59):
- HEXIM1 (HEXIM P-TEFb complex subunit 1): ExTRI2; PMID 27732946
- CDKN1C (cyclin dependent kinase inhibitor 1C): ExTRI2 (0 up, 2 down); PMID 36923952
- SYP (synaptophysin): ExTRI2; PMID 35244824
- PPARGC1A (PPARG coactivator 1 alpha): ExTRI2; PMID 28991225, 33094644
- CDH1 (cadherin 1): ExTRI2 (1 up, 1 down); PMID 32923445, 32690869
- PIK3R1 (phosphoinositide-3-kinase regulatory subunit 1): ExTRI2; PMID 34524258
- MCL1 (MCL1 apoptosis regulator, BCL2 family member): ExTRI2; PMID 32156781
- ANP32B (acidic nuclear phosphoprotein 32 family member B): ExTRI2; PMID 36170346
- MUS81 (MUS81 structure-specific endonuclease subunit): ExTRI2 (1 up, 1 down); PMID 31142662, 35480096
- FBXW7 (F-box and WD repeat domain containing 7): ExTRI2 (0 up, 3 down); PMID 36719036
- TNFRSF10B (TNF receptor superfamily member 10b): ExTRI2; PMID 30674532
- HMOX1 (heme oxygenase 1): ExTRI2 (1 up, 3 down); PMID 24763052, 24733848, 36247184, 37699016
- TAT (tyrosine aminotransferase): ExTRI2 (0 up, 2 down); PMID 23087374
- IREB2 (iron responsive element binding protein 2): ExTRI2; PMID 35645713
- APOA1 (apolipoprotein A1): ExTRI2 (1 up, 3 down); PMID 24391744, 31814132, 25278768
- HOXA-AS2 (HOXA cluster antisense RNA 2): ExTRI2; PMID 30658190
- NQO1 (NAD(P)H quinone dehydrogenase 1): ExTRI2; PMID 24733848
- APP (amyloid beta precursor protein): ExTRI2 (0 up, 2 down); PMID 35248531
- ATM (ATM serine/threonine kinase): ExTRI2 (0 up, 2 down); PMID 36139416
- CDKN1A (cyclin dependent kinase inhibitor 1A): ExTRI2 (1 up, 6 down); PMID 29434197, 30272279, 32353113, 36499487
- BCL6 (BCL6 transcription repressor): ExTRI2; PMID 25656449
- BAX (BCL2 associated X, apoptosis regulator): ExTRI2 (1 up, 1 down); PMID 29878401, 28391274
- KDM5C (lysine demethylase 5C): ExTRI2, SIGNOR (3 up, 1 down); PMID 30921702, 20133580
- DLGAP2 (DLG associated protein 2): ExTRI2; PMID 35244824
- NLRP3 (NLR family pyrin domain containing 3): ExTRI2 (1 up, 2 down); PMID 32303673, 35154163
- EP400 (E1A binding protein p400): ExTRI2; PMID 20133580
- NPM1 (nucleophosmin 1): ExTRI2; PMID 27732946
- FOXO1 (forkhead box O1): ExTRI2 (1 up, 1 down); PMID 30272279, 32353113
- HJURP (Holliday junction recognition protein): ExTRI2; PMID 34893510
- GCLC (glutamate-cysteine ligase catalytic subunit): ExTRI2; PMID 24733848
- MLIP (muscular LMNA interacting protein): ExTRI2; PMID 28281917
- SOX9 (SRY-box transcription factor 9): ExTRI2 (1 up, 1 down); PMID 30833074, 34700039
- PTEN (phosphatase and tensin homolog): ExTRI2; PMID 30921702
- FOS (Fos proto-oncogene, AP-1 transcription factor subunit): ExTRI2 (3 up, 2 down); PMID 27159561, 24799421, 21652721, 26727473
- PPARGC1B (PPARG coactivator 1 beta): ExTRI2; PMID 33094644
- INS (insulin): ExTRI2; PMID 27008626
- TP53 (tumor protein p53): ExTRI2 (4 up, 3 down); PMID 36499487, 33431824, 28076398
- NPPA (natriuretic peptide A): ExTRI2 (2 up, 1 down); PMID 23939492, 29352508, 31254363
- BCL2L11 (BCL2 like 11): ExTRI2 (1 up, 1 down); PMID 26575167, 24906137
- MKNK2 (MAPK interacting serine/threonine kinase 2): ExTRI2; PMID 28461486
- YAP1 (Yes1 associated transcriptional regulator): ExTRI2 (1 up, 1 down); PMID 32175692, 31406246, 38169595, 36162600
- DCTN6 (dynactin subunit 6): ExTRI2 (1 up, 2 down); PMID 30250532
- ACAN (aggrecan): ExTRI2 (1 up, 1 down); PMID 34700039, 29878401
- SIRT1 (sirtuin 1): ExTRI2; PMID 32457617
- CYP19A1 (cytochrome P450 family 19 subfamily A member 1): ExTRI2 (0 up, 3 down); PMID 37818065
- BACE1 (beta-secretase 1): ExTRI2; PMID 35248531
- G6PD (glucose-6-phosphate dehydrogenase): ExTRI2; PMID 35453346
- EHMT2 (euchromatic histone lysine methyltransferase 2): ExTRI2 (1 up, 1 down); PMID 36158208, 34803511
- NFE2L2 (NFE2 like bZIP transcription factor 2): ExTRI2 (0 up, 7 down); PMID 31325480, 36247184, 33094643, 35453346, 32868081, 37699016
- CBX3 (chromobox 3): ExTRI2 (2 up, 1 down); PMID 37949681
- MAPT (microtubule associated protein tau): ExTRI2; PMID 35248531
- CBX5 (chromobox 5): ExTRI2 (0 up, 3 down); PMID 28881656
- FOXP3 (forkhead box P3): ExTRI2 (0 up, 3 down); PMID 36719036
- TRAF6 (TNF receptor associated factor 6): ExTRI2; PMID 33630975
- SENP1 (SUMO specific peptidase 1): ExTRI2; PMID 31629407
- VIM (vimentin): ExTRI2; PMID 32923445
- BCL2L1 (BCL2 like 1): ExTRI2; PMID 32163373
- UHRF1 (ubiquitin like with PHD and ring finger domains 1): ExTRI2 (0 up, 2 down); PMID 35169042
- BMP2 (bone morphogenetic protein 2): ExTRI2; PMID 34693189

Targets with no sign in the literature, given a positive sign by the database's default rules (92):
- ACAA2 (acetyl-CoA acyltransferase 2): ExTRI2; PMID 36309482
- ACSL3 (acyl-CoA synthetase long chain family member 3): ExTRI2; PMID 37993451
- ACSL5 (acyl-CoA synthetase long chain family member 5): ExTRI2; PMID 34083693
- ACTA2 (actin alpha 2, smooth muscle): ExTRI2; PMID 34425215
- AHNAK (AHNAK nucleoprotein): ExTRI2; PMID 31110158
- ANKRD37 (ankyrin repeat domain 37): IntAct; PMID 23746844
- ASCL1 (achaete-scute family bHLH transcription factor 1): ExTRI2; PMID 26253517
- ASXL1 (ASXL transcriptional regulator 1): ExTRI2; PMID 34536441
- ATAD5 (ATPase family AAA domain containing 5): ExTRI2; PMID 31875566
- ATL1 (atlastin GTPase 1): ExTRI2; PMID 37294920
- AXL (AXL receptor tyrosine kinase): ExTRI2; PMID 33712563
- BATF (basic leucine zipper ATF-like transcription factor): ExTRI2; PMID 27548527
- BLNK (B cell linker): ExTRI2; PMID 31882553
- CCAT1 (colon cancer associated transcript 1): ExTRI2; PMID 32366905
- CCR2 (C-C motif chemokine receptor 2): ExTRI2; PMID 28073847
- CD180 (CD180 molecule): ExTRI2; PMID 28073847
- CD276 (CD276 molecule): ExTRI2; PMID 30664982
- CD44 (CD44 molecule (IN blood group)): ExTRI2; PMID 35173274
- CDK2 (cyclin dependent kinase 2): ExTRI2; PMID 16940503
- CDK4 (cyclin dependent kinase 4): ExTRI2; PMID 30308485
- CEBPA (CCAAT enhancer binding protein alpha): ExTRI2; PMID 29444854
- CHPT1 (choline phosphotransferase 1): ExTRI2; PMID 32917955
- CRP (C-reactive protein): ExTRI2; PMID 32821285
- CYP7A1 (cytochrome P450 family 7 subfamily A member 1): ExTRI2; PMID 33290278
- DMAP1 (DNA methyltransferase 1 associated protein 1): IntAct; PMID 24360279
- DOT1L (DOT1 like histone lysine methyltransferase): ExTRI2; PMID 37467597
- E2F1 (E2F transcription factor 1): ExTRI2; PMID 30036377
- ELAVL2 (ELAV like RNA binding protein 2): ExTRI2; PMID 31920381
- ELF3 (E74 like ETS transcription factor 3): ExTRI2; PMID 33622787
- FAM20C (FAM20C golgi associated secretory pathway kinase): ExTRI2; PMID 36708808
- FAM222A (family with sequence similarity 222 member A): ExTRI2; PMID 37942611
- FLI1 (Fli-1 proto-oncogene, ETS transcription factor): ExTRI2; PMID 27006472
- FOXD3 (forkhead box D3): ExTRI2; PMID 31937753
- FOXM1 (forkhead box M1): ExTRI2; PMID 31042405
- FOXP1 (forkhead box P1): ExTRI2; PMID 32575577
- GLI2 (GLI family zinc finger 2): ExTRI2; PMID 24973920, 7715348
- GRIA1 (glutamate ionotropic receptor AMPA type subunit 1): ExTRI2; PMID 31629407
- HADH (hydroxyacyl-CoA dehydrogenase): ExTRI2; PMID 36309482
- HDAC10 (histone deacetylase 10): ExTRI2; PMID 38106051
- HDAC6 (histone deacetylase 6): ExTRI2; PMID 24763052
- HNRNPH1 (heterogeneous nuclear ribonucleoprotein H1): IntAct; PMID 23663783
- HS1BP3 (HCLS1 binding protein 3): IntAct; PMID 24360279
- ICAM2 (intercellular adhesion molecule 2): ExTRI2; PMID 34083693
- IFNB1 (interferon beta 1): ExTRI2; PMID 25891802
- IFRD1 (interferon related developmental regulator 1): ExTRI2; PMID 36711789, 37435059
- IL23R (interleukin 23 receptor): ExTRI2; PMID 34722316
- IL31RA (interleukin 31 receptor A): ExTRI2; PMID 32528891
- IRF8 (interferon regulatory factor 8): ExTRI2; PMID 34358447
- IRF9 (interferon regulatory factor 9): ExTRI2; PMID 34983841
- ITGB1 (integrin subunit beta 1): ExTRI2; PMID 37986225
- ITGB3 (integrin subunit beta 3): ExTRI2; PMID 34425215
- KAT5 (lysine acetyltransferase 5): IntAct; PMID 24360279
- KLF5 (KLF transcription factor 5): ExTRI2; PMID 34707247
- LYL1 (LYL1 basic helix-loop-helix family member): ExTRI2; PMID 35958877
- MAF (MAF bZIP transcription factor): ExTRI2; PMID 32184777
- MCAM (melanoma cell adhesion molecule): ExTRI2; PMID 38100998
- MCM5 (minichromosome maintenance complex component 5): ExTRI2; PMID 26911376
- MET (MET proto-oncogene, receptor tyrosine kinase): ExTRI2; PMID 23752591
- MGMT (O-6-methylguanine-DNA methyltransferase): ExTRI2; PMID 36513631
- MIR216A (microRNA 216a): ExTRI2; PMID 30876979
- MIR519C (microRNA 519c): ExTRI2; PMID 36793283
- MIR99A (microRNA 99a): ExTRI2; PMID 37878982
- MLF2 (myeloid leukemia factor 2): IntAct; PMID 24360279
- MLKL (mixed lineage kinase domain like pseudokinase): ExTRI2; PMID 30644439
- MTHFD1 (methylenetetrahydrofolate dehydrogenase, cyclohydrolase and formyltetrahydrofolate synthetase 1): ExTRI2; PMID 31133746
- MYOG (myogenin): ExTRI2; PMID 28733670
- NFKBIA (NFKB inhibitor alpha): ExTRI2; PMID 34949827
- NOP2 (NOP2 nucleolar protein): ExTRI2; PMID 29563491
- PDCD1 (programmed cell death 1): ExTRI2; PMID 30266108, 35918330
- PES1 (pescadillo ribosomal biogenesis factor 1): ExTRI2; PMID 30172011, 34976188
- PLEK2 (pleckstrin 2): ExTRI2; PMID 35122599
- PLK4 (polo like kinase 4): ExTRI2; PMID 33778212
- PRDM1 (PR/SET domain 1): ExTRI2; PMID 34972067
- RAC1 (Rac family small GTPase 1): ExTRI2; PMID 31559706
- RAPGEF5 (Rap guanine nucleotide exchange factor 5): ExTRI2; PMID 33596421
- S100A16 (S100 calcium binding protein A16): ExTRI2; PMID 36224471
- SEMA3F (semaphorin 3F): ExTRI2; PMID 30663199
- SESN3 (sestrin 3): ExTRI2; PMID 24763052
- SLC38A5 (solute carrier family 38 member 5): ExTRI2; PMID 34083693
- SLC5A1 (solute carrier family 5 member 1): ExTRI2; PMID 29557282
- SPARC (secreted protein acidic and cysteine rich): ExTRI2; PMID 38106051
- SPINK6 (serine peptidase inhibitor Kazal type 6): ExTRI2; PMID 36516883
- SPP1 (secreted phosphoprotein 1): ExTRI2; PMID 33052224
- STAT2 (signal transducer and activator of transcription 2): ExTRI2; PMID 34983841
- STAT3 (signal transducer and activator of transcription 3): ExTRI2; PMID 36641892
- STC2 (stanniocalcin 2): IntAct; PMID 23746844
- TFAP4 (transcription factor AP-4): ExTRI2; PMID 26573731
- THBS1 (thrombospondin 1): ExTRI2; PMID 34425215, 34913726
- TNFSF10 (TNF superfamily member 10): ExTRI2; PMID 33915488
- TREM1 (triggering receptor expressed on myeloid cells 1): ExTRI2; PMID 33446277
- VDAC1 (voltage dependent anion channel 1): ExTRI2; PMID 31452730
- XBP1 (X-box binding protein 1): ExTRI2; PMID 36711789, 37435059
